7,8-dihydroneopterin triphosphate biosynthesis in Carboxydothermus hydrogenoformans (strain ATCC BAA-161 / DSM 6008 / Z-2901)

Class: Cofactor biosynthesis

Sub-pathway: 7,8-dihydroneopterin triphosphate from GTP
Step 1 of 1: GTP cyclohydrolase 1, gene folE (CHY_0955), UniProt Q3ADI2, EC 3.5.4.16
  GTP + H2O = 7,8-dihydroneopterin 3'-triphosphate + formate + H(+) [RHEA:17473]
  Evidence for the pathway: by sequence model
